# [Dihydrolipoyllysine-residue (2-methylpropanoyl)transferase] S-(2-methylpropanoyl)dihydrolipoyllysine
KEGG compound C15977
Also called: S-(2-Methylpropanoyl)-dihydrolipoamide-E; S-(2-Methylpropionyl)-dihydrolipoamide-E; Enzyme N6-(S-[2-methylpropanoyl]dihydrolipoyl)lysine

Properties:
* Formula: C12H22NO2S2R

Reactions:
* 3-Methyl-2-oxobutanoic acid + Enzyme N6-(lipoyl)lysine <=> [Dihydrolipoyllysine-residue (2-methylpropanoyl)transferase] S-(2-methylpropanoyl)dihydrolipoyllysine + CO2 (R01701, EC 1.2.4.4)
* 2-Methylpropanoyl-CoA + Enzyme N6-(dihydrolipoyl)lysine <=> CoA + [Dihydrolipoyllysine-residue (2-methylpropanoyl)transferase] S-(2-methylpropanoyl)dihydrolipoyllysine (R02662, EC 2.3.1.168)
* 2-Methyl-1-hydroxypropyl-ThPP + Enzyme N6-(lipoyl)lysine <=> [Dihydrolipoyllysine-residue (2-methylpropanoyl)transferase] S-(2-methylpropanoyl)dihydrolipoyllysine + Thiamin diphosphate (R07600, EC 1.2.4.4)

Pathways:
* Valine, leucine and isoleucine degradation (map00280)
* Lipoic acid metabolism (map00785)
* Metabolic pathways (map01100)

Comment:
* Generic compound in reaction hierarchy
* The 2-methylpropanoyl thioester of the reduced lipoyllysine residue in dihydrolipoyllysine-residue (2-methylpropanoyl)transferase [EC:2.3.1.168].

Cross-references:
* PubChem: 47205290
* ChEBI: 80222
